Pathway figure: The pathways involved in polycystic kidney disease
Paper: Physiology and pathophysiology of the vasopressin-regulated renal water reabsorption. Michelle Boone, et al. Pflugers Arch. 2008 Sep;456(6):1005-1024. PMC2518081, F3
Automatic matches of the figure's words to Homo sapiens gene names (unchecked): PC, CFTR, AVP

Caption: Model of the pathways involved in polycystic kidney disease. Upon mechanical stimulation of the primary cilium, Ca2+ enters the cell via polycystin-2 (PC-2), which forms a complex with polycystin-1 (PC-1) and fibrocystin (FC). In addition, Ca2+ is released from the endoplasmatic reticulum (ER). Disruption of the polycystin/fibrocystin pathway results in decreased cytosolic Ca2+ levels. Reduced Ca2+ levels stimulate adenylate cyclase (AC) and inhibit phosphodiesterase (PDE), resulting in increased cAMP levels. Subsequent activation of protein kinase A (PKA) stimulates cell proliferation by sequential activation of Ras, B-Raf, MEK, and ERK. Furthermore, in polycystic kidney disease, cAMP-PKA signaling increases the permeability and expression of CFTR Cl− channels, resulting in Cl− extrusion. This increases the movement of Na and, subsequently, water into the lumen of the cyst
